Complex: TrkB-Slp1-Rab27b-Crmp2-Kinesin-1 complex
Species: Rattus norvegicus
Database: CORUM
Description: A subset of total cellular TrkB forms a complex with Slp1/Rab27/CRMP-2/Kinesin-1under physiological conditions.
Functions: anterograde axonal transport; brain-derived neurotrophic factor receptor signaling pathway
Cell line: embryonic rat brains, growth cone vesicle fractions
Purification: cosedimentation through density gradients; coimmunoprecipitation
Reference: PMID 19460344

Subunits (7):
- Rab27b (RAB27B, member RAS oncogene family): Ras-related protein Rab-27B
- Klc1 (kinesin light chain 1): Kinesin light chain 1
- Ntrk2 (neurotrophic receptor tyrosine kinase 2): BDNF/NT-3 growth factors receptor 
- Sytl1 (synaptotagmin-like 1): Protein Sytl1
- Kif5a (kinesin family member 5A): Kinesin heavy chain isoform 5A
- Dpysl2 (dihydropyrimidinase-like 2): Dihydropyrimidinase-related protein 2
- Kif5b (kinesin family member 5B): Kinesin-1 heavy chain
